allantoic acid
Rattus norvegicus, Comparative Toxicogenomics Database, MeSH C024081

Effects on cell and tissue processes:
- [Ethanol affects amide metabolic process] which results in increased abundance of allantoic acid, in Serum (PMID 38341112)
- wuji wan formula inhibits the reaction [[Ethanol affects amide metabolic process] which results in increased abundance of allantoic acid], in Serum (PMID 38341112)
- [1,2-bis(2,4,6-tribromophenoxy)ethane affects cellular metabolic process] which results in decreased abundance of allantoic acid, in Serum (PMID 38969211)
- [triptolide affects nucleobase metabolic process] which results in decreased abundance of allantoic acid, in Kidney (PMID 32519852)
